A biochemical reaction

[Equation]
2-Oxo-6-methylthiohexanoic acid + L-Amino acid <=> Dihomomethionine + 2-Oxo acid

[Compounds]
L-Amino acid (C00151, C2H4NO2R)
2-Oxo acid (C00161, C2HO3R)
2-Oxo-6-methylthiohexanoic acid (C17216, C7H12O3S)
Dihomomethionine (C17217, C7H15NO2S)

[Substrate-product pairs]
2-Oxo-6-methylthiohexanoic acid / Dihomomethionine (RC00006)
L-Amino acid / 2-Oxo acid (RC00025)

[Pathways]
Glucosinolate biosynthesis (map00966)
2-Oxocarboxylic acid metabolism (map01210)

This reaction is dihomomethionine:2-oxo-acid aminotransferase.
KEGG reaction R08626

[Enzymes]
(EC 2.6.1.-)

[Orthologs]
branched-chain amino acid aminotransferase (ilvE, K00826): human BCAT1, BCAT2; budding yeast BAT1, BAT2; Arabidopsis BCAT-1, BCAT-2, BCAT7, AT1G50110, BCAT3, ATBCAT-5; E. coli ilvE

[Comment]
BCAT3
